MNXR133436: argininosuccinate lyase

Reaction: Unknown = Difluorofumarate + L-arginine
Not balanced or not checked.
Compounds:
- Unknown (MNXM1104963; sabiorkM:7)
- Difluorofumarate (MNXM167641; sabiorkM:22865), C4H2F2O4, charge 0, SMILES O=C(O)/C(F)=C(\F)C(=O)O
- L-arginine (MNXM739527; chebi:32682), C6H15N4O2, charge 1, SMILES NC(=[NH2+])NCCC[C@H]([NH3+])C(=O)[O-]
EC numbers: 4.3.2.1 (argininosuccinate lyase)

The same reaction in each source database:
- SABIO-RK 7727: L-Arginine + Difluorofumarate = Unknown
